Organism: Escherichia coli K-12
EC: 3.2.1.14; 3.2.1.17

## Function
Involved in hydrolase activity, hydrolyzing O-glycosyl compounds. Bifunctional enzyme with lysozyme/chitinase activity.

## Reactions catalysed
Chitin + Water => Chitobiose + Chitin
Chitin + Water => N-Acetyl-D-glucosamine + Chitin

Enzyme or complex: endochitinase (Probable bifunctional chitinase/lysozyme, chiA, UniProt P13656)